Pathway: L-methionine biosynthesis via salvage pathway
Organism: Marinobacter nauticus (strain ATCC 700491 / DSM 11845 / VT8) (Marinobacter aquaeolei)

Class: Amino-acid biosynthesis

Sub-pathway: L-methionine from S-methyl-5-thio-alpha-D-ribose 1-phosphate
Step 1 of 6: Methylthioribose-1-phosphate isomerase, gene mtnA (Maqu_2493), UniProt A1U3J9, EC 5.3.1.23
  5-(methylsulfanyl)-alpha-D-ribose 1-phosphate = 5-(methylsulfanyl)-D-ribulose 1-phosphate [RHEA:19989]
  Evidence for the pathway: by sequence model
Step 2 of 6: Methylthioribulose-1-phosphate dehydratase, gene mtnB (Maqu_0907), UniProt A1TZ34, EC 4.2.1.109
  5-(methylsulfanyl)-D-ribulose 1-phosphate = 5-methylsulfanyl-2,3-dioxopentyl phosphate + H2O [RHEA:15549]
  Cofactors: Zn(2+)
  Evidence for the pathway: by sequence model
Step 3 of 6: Enolase-phosphatase E1, gene mtnC (Maqu_0909), UniProt A1TZ36, EC 3.1.3.77
  5-methylsulfanyl-2,3-dioxopentyl phosphate + H2O = 1,2-dihydroxy-5-(methylsulfanyl)pent-1-en-3-one + phosphate [RHEA:21700]
  Cofactors: Mg(2+)
  Function: Bifunctional enzyme that catalyzes the enolization of 2,3-diketo-5-methylthiopentyl-1-phosphate (DK-MTP-1-P) into the intermediate 2-hydroxy-3-keto-5-methylthiopentenyl-1-phosphate (HK-MTPenyl-1-P), which is then dephosphorylated to form the acireductone 1,2-dihydroxy-3-keto-5-methylthiopentene (DHK-MTPene).
  Evidence for the pathway: by sequence model
Step 4 of 6: Enolase-phosphatase E1, gene mtnC (Maqu_0909), UniProt A1TZ36, EC 3.1.3.77
  5-methylsulfanyl-2,3-dioxopentyl phosphate + H2O = 1,2-dihydroxy-5-(methylsulfanyl)pent-1-en-3-one + phosphate [RHEA:21700]
  Cofactors: Mg(2+)
  Function: Bifunctional enzyme that catalyzes the enolization of 2,3-diketo-5-methylthiopentyl-1-phosphate (DK-MTP-1-P) into the intermediate 2-hydroxy-3-keto-5-methylthiopentenyl-1-phosphate (HK-MTPenyl-1-P), which is then dephosphorylated to form the acireductone 1,2-dihydroxy-3-keto-5-methylthiopentene (DHK-MTPene).
  Evidence for the pathway: by sequence model
Step 5 of 6: Acireductone dioxygenase, gene mtnD (Maqu_0908), UniProt A1TZ35, EC 1.13.11.54, 1.13.11.53
  1,2-dihydroxy-5-(methylsulfanyl)pent-1-en-3-one + O2 = 3-(methylsulfanyl)propanoate + CO + formate + 2 H(+) [RHEA:14161]
  1,2-dihydroxy-5-(methylsulfanyl)pent-1-en-3-one + O2 = 4-methylsulfanyl-2-oxobutanoate + formate + 2 H(+) [RHEA:24504]
  Cofactors: Fe(2+), Ni(2+)
  Evidence for the pathway: by sequence model
